Solute carrier family 1 member 5 (gene SLC1A5, UniProt A5HSH3, BMDBP01748)

Organism: Bos taurus
Type: enzyme
General function: Involved in neutral amino acid transmembrane transporte

Associated metabolites
Malonic acid; trans-Aconitic acid